Pathway figure: Autophagy in immunity and inflammation
Paper: Autophagy in immunity and inflammation. Beth Levine, et al. Nature. ;469(7330):323-335. PMC3131688, Figure 1
Automatic matches of the figure's words to Homo sapiens gene names (unchecked): ATF1, PAM, ATG16L1, NOD1, NOD2, VMP1, MYD88, DAP, HMGB1, CD40, CD46, LIF, CLCF1, IL4, CXCL12, BCL2, STAT3, NBR1, MTOR, ATG3

Caption: Overview of the autophagy pathway. The top right box shows a model of our current understanding of the molecular events involved in membrane initiation, elongation and completion of the autophagosome. The major membrane source is thought to be the endoplasmic reticulum (ER), although several other membrane sources, such as mitochondria and the plasma or nuclear membrane, may contribute. After induction of autophagy, the ULK1 complex (ULK1–ATG13–FIP200–ATG101) (downstream of the inhibitory mTOR signalling complex) translocates to the ER and transiently associates with VMP1, resulting in activation of the ER-localized autophagy-specific class III phosphatidylinositol-3-OH kinase (PI(3)K) complex, and the phosphatidylinositol-3-phosphate (PtdIns(3)P) formed on the ER membrane recruits DFCP1 and WIPIs. WIPIs and the ATG12–ATG5–ATG16L1 complex are present on the outer membrane, and LC3–PE is present on both the outer and inner membrane of the isolation membrane, which may emerge from subdomains of the ER termed omegasomes. The cellular events that occur during autophagy are depicted in the bottom diagram, including the major known cellular and microbial proteins that regulate autophagy initiation, cargo recognition and autophagosome maturation. Only those cellular proteins known to be adaptors for targeting microbes are shown; other proteins (not shown) also function in cargo recognition of mitochondria and other organelles. CMV, cytomegalovirus; DAMP, danger-associated molecular pattern; DAP, death-associated protein; EBV, Epstein–Barr virus; HBV, hepatitis B virus; HSV-1, herpes simplex virus 1; KSHV, Kaposi’s sarcoma-associated herpesvirus; LIR, LC3-interacting region (motif); LPS, lipopolysaccharide; MDP, muramyl dipeptide; Pam3Cys4, a synthetic TLR2 agonist; PAMP, pathogen-associated molecular pattern; PERK, an eIF2α kinase; PGN, peptidoglycan; PRGP-LE, a peptidoglycan-recognition protein; PRR, pathogen-recognition receptor; ROS, reactive oxygen species; Ub, ubiquitin; UBA, ubiquitin-associated domain; UBZ, ubiquitin-binding zinc finger; v-FLICE, viral FLICE.
